OptFlux repository model iFF708: Oxidative phosphorylation
Organism: an organism that the file does not name
19 reactions.

1. ATP synthase subunit alpha, mitochondrial (ATP1)
   ADP + phosphate -> ATP + 3 H(+)  (mitochondria)

2. Inorganic pyrophosphatase (IPP1)
   diphosphate -> 2 phosphate  (cytosol)

3. Inorganic pyrophosphatase, mitochondrial (PPA2), EC 3.6.1.25
   diphosphate -> 2 phosphate  (mitochondria)

4. Formate dehydrogenase (U2_)
   formate [cytosol] + ubiquinone-9 [mitochondria] -> ubiquinols [mitochondria] + CO2 [cytosol] + 2 H(+) [extracellular]

5. Fumarate reductase (YEL047C)
   fumarate [cytosol] + FADH2 [mitochondria] -> succinate [cytosol] + FAD [mitochondria]

6. Succinate dehydrogenase [ubiquinone] cytochrome b subunit, mitochondrial (SDH3_2)
   ubiquinone-9 + FADH2 <-> ubiquinols + FAD  (mitochondria)

7. External NADH-ubiquinone oxidoreductase 1, mitochondrial (NDE1)
   ubiquinone-9 [mitochondria] + NADH [cytosol] -> ubiquinols [mitochondria] + NAD(+) [cytosol]

8. Malate dehydrogenase, peroxisomal (MDH3)
   malate + NAD(+) <-> oxaloacetate + NADH  (cytosol)

9. Malate dehydrogenase, cytoplasmic (MDH2)
   malate + NAD(+) <-> oxaloacetate + NADH  (cytosol)

10. External NADH-ubiquinone oxidoreductase 2, mitochondrial (NDE2)
   ubiquinone-9 [mitochondria] + NADH [cytosol] -> ubiquinols [mitochondria] + NAD(+) [cytosol]

11. Fumarate hydratase, mitochondrial (FUM1_2)
   fumarate <-> malate  (cytosol)

12. NADH-ubiquinone oxidoreductase, mitochondrial (NDI1)
   ubiquinone-9 + NADH -> ubiquinols + NAD(+)  (mitochondria)

13. Malate dehydrogenase, mitochondrial (MDH1)
   malate + NAD(+) <-> oxaloacetate + NADH  (mitochondria)

14. NADPH--cytochrome P450 reductase (NCP1)
   NADPH [cytosol] + 2 ferricytochrome c [mitochondria] -> 2 ferrocytochrome c [mitochondria] + NADP(+) [cytosol]

15. Cytochrome c oxidase subunit 1 (COX1)
   4 ferrocytochrome c + oxygen + 6 H(+) -> 4 ferricytochrome c  (mitochondria)

16. Cytochrome b-c1 complex subunit Rieske, mitochondrial (RIP1)
   ubiquinols + 2 ferricytochrome c + 1.5 H(+) -> ubiquinone-9 + 2 ferrocytochrome c  (mitochondria)

17. Succinate dehydrogenase [ubiquinone] cytochrome b subunit, mitochondrial (SDH3_1)
   FAD + succinate <-> fumarate + FADH2  (mitochondria)

18. Fumarate hydratase, mitochondrial (FUM1_1)
   fumarate <-> malate  (mitochondria)

19. Fumarate reductase (OSM1)
   fumarate + FADH2 -> FAD + succinate  (mitochondria)